Pathway: 3-phenylpropanoate degradation
Organism: Mycolicibacterium vanbaalenii (strain DSM 7251 / JCM 13017 / BCRC 16820 / KCTC 9966 / NRRL B-24157 / PYR-1) (Mycobacterium vanbaalenii)

Class: Aromatic compound metabolism

Member: 3-(3-hydroxy-phenyl)propionate/3-hydroxycinnamic acid hydroxylase, gene mhpA (Mvan_4245), UniProt A1TCX2, EC 1.14.13.127
  3-(3-hydroxyphenyl)propanoate + NADH + O2 + H(+) = 3-(2,3-dihydroxyphenyl)propanoate + NAD(+) + H2O [RHEA:24785]
  (2E)-3-(3-hydroxyphenyl)prop-2-enoate + NADH + O2 + H(+) = (2E)-3-(2,3-dihydroxyphenyl)prop-2-enoate + NAD(+) + H2O [RHEA:27846]
  Cofactors: FAD
  Evidence for the pathway: by sequence model
Member: 2,3-dihydroxyphenylpropionate/2,3-dihydroxicinnamic acid 1,2-dioxygenase, gene mhpB (Mvan_4244), UniProt A1TCX1, EC 1.13.11.16
  3-(2,3-dihydroxyphenyl)propanoate + O2 = (2Z,4E)-2-hydroxy-6-oxonona-2,4-dienedioate + H(+) [RHEA:23840]
  (2E)-3-(2,3-dihydroxyphenyl)prop-2-enoate + O2 = (2Z,4E,7E)-2-hydroxy-6-oxonona-2,4,7-trienedioate + H(+) [RHEA:25054]
  Cofactors: Fe(2+)
  Evidence for the pathway: by sequence model
